# PPE1

Organism: Saccharomyces cerevisiae S288C
Source: Gene Ontology annotations (SGD)

Targets (2):
- PPH21 (S000002292), phosphoprotein phosphatase 2A catalytic subunit PPH21: target of protein methylesterase activity, mutant phenotype, during or as part of C-terminal protein demethylation, PMID 11060018
- PPH22 (S000002347), phosphoprotein phosphatase 2A catalytic subunit PPH22: target of protein methylesterase activity, mutant phenotype, during or as part of C-terminal protein demethylation, PMID 11060018

Regulator gene: S000001117, phosphoprotein phosphatase methylesterase 1
